Hexosamine biosynthetic pathway and glucosamine pathway
Collateral Glucose-Utlizing Pathwaya in Diabetic Polyneuropathy. Hiroki Mizukami, et al. Int J Mol Sci. 2021 Jan;22(1):94. PMC7796340, F5

Hexosamine biosynthetic pathway and glucosamine pathway. Fructose 6-phosphate is converted to glucosamine 6-phosphate by glutamine-fructose-6-phosphate aminotransferase (GFAT). Glucosamine 6-phosphate is converted to uridine diphosphate-N-acetylglucosamine (UDP-GlcNAc), which can bind to serine/threonine residues in proteins via O-linked-glycosylation. Extracellular glucosamine is transported into the cytosol by Glut 1 or Glut 3. Incorporated glucosamine is initially metabolized to glucosamine 6-phosphate by hexokinase, consuming ATP. Glucosamine 6-phosphate is used in the hexosamine biosynthetic pathway. ER, endoplasmic reticulum; GFAT, glutamine-fructose-6-phosphate aminotransferase; Glut, glucose transporter; TCA cycle, tricarboxylic acid cycle; UDP-GlcNAc, uridine diphosphate (UDP)-N-acetylglucosamine.

Text mining of the figure suggests these Homo sapiens genes: SLC2A1, OGT, GFPT1
